Pathway figure: Models for EGFR- and HPPY-regulation of ethanol sensitivity
Paper: Genetic aspects of behavioral neurotoxicology. Edward D. Levin, et al. Neurotoxicology. ;30(5):741-753. PMC4086839, F2
Possible Homo sapiens genes, matched automatically to the figure's text: MAPK1, EGFR, MAPK3

Caption: Models for EGFR- and HPPY-regulation of ethanol sensitivity. The EGFR pathway promotes resistance to ethanol-induced sedation and HPPY functions to counteract this effect by inhibiting the EGFR pathway. Ethanol may act on the EGFR directlyorondownstream signaling molecules, including ERK. (A) Amodelinwhich HPPY is directly inhibitedby EGFR activation, (B) amodelinwhich HPPY function as a constitutive inhibitor of the pathway. Red intersecting lines represent inhibitory interactions, green arrows represent activating interactions. EGFR = Epidermal Growth Factor Receptor, ERK = Extracellular signal-Regulated Protein Kinase, HPPY = Happyhour protein (For interpretation of the references to color in this figure legend, the reader is referred to the web version of the article.).
